Operon: csrA
Species: Escherichia coli K-12 MG1655
Database: RegulonDB 14.5
Location: 2818961-2819146, reverse strand
Promoter sequences: the transcription start is the capital letter

Genes in order:
1. csrA (b2696): carbon storage regulator

Transcription units:
- csrA, from promoter csrAp3 (sigma38), start -127 from csrA, sequence aacgctatcgacaacgataaagtcaggttgaagttgtgtatatcggctaaacttaggtttAacagaatgtaatgccatgac; activated by DksA, ppGpp. Weak evidence.
- csrA, from promoter csrAp1 (sigma70), start -227 from csrA, sequence tacctgcagcgttagccagtgtgaaaggctgggtcagcgcgaaattgcaataatataagcGtcaggcaatgccgtggactc; activated by ppGpp. Weak evidence.
- csrA, from promoter csrAp2 (sigma70), start -224 from csrA, sequence ctgcagcgttagccagtgtgaaaggctgggtcagcgcgaaattgcaataatataagcgtcAggcaatgccgtggactcgct. Unrated evidence.
- csrA, from promoter csrAp4, start -52 from csrA, sequence catgactgcttagatgtaatgtgtttgtcattgcttactttttggcgttatatgatggatAatgccgggatacagagagac. Weak evidence.
- csrA, from promoter csrAp5 (sigma70), start -43 from csrA, sequence ttagatgtaatgtgtttgtcattgcttactttttggcgttatatgatggataatgccgggAtacagagagacccgactctt. Weak evidence.
- csrA, from promoter csrAp (sigma38), start -227 from csrA, sequence tacctgcagcgttagccagtgtgaaaggctgggtcagcgcgaaattgcaataatataagcGtcaggcaatgccgtggactc; activated by ppGpp. Weak evidence.
